L-leucine biosynthesis in Acinetobacter baumannii (strain SDF)

Class: Amino-acid biosynthesis

Sub-pathway: L-leucine from 3-methyl-2-oxobutanoate
Step 2 of 4: 3-isopropylmalate dehydratase small subunit, gene leuD (ABSDF3097), UniProt B0VLB1, EC 4.2.1.33
  (2R,3S)-3-isopropylmalate = (2S)-2-isopropylmalate [RHEA:32287]
  Function: Catalyzes the isomerization between 2-isopropylmalate and 3-isopropylmalate, via the formation of 2-isopropylmaleate.
  Evidence for the pathway: by sequence model
